Reaction: 10-Deoxygeniposidic acid <=> Geniposidic acid
KEGG reaction R05899

Equation
10-Deoxygeniposidic acid <=> Geniposidic acid

Compounds
- 10-Deoxygeniposidic acid (C11672, C16H22O9)
- Geniposidic acid (C11673, C16H22O10)

Substrate-product pairs
- 10-Deoxygeniposidic acid / Geniposidic acid (RC00724)

Pathways
- Monoterpenoid biosynthesis (map00902)
- Biosynthesis of secondary metabolites (map01110)

Comment
- unclear reaction
